CDP-diacylglycerol biosynthesis I (MetaCyc pathway)

14 reactions in ModelSEED biochemistry, ordered through shared intermediates.

1. NAD + Glycerol-3-phosphate <=> NADH + H+ + Glycerone-phosphate
  sn-Glycerol-3-phosphate:NAD+ 2-oxidoreductase, rxn00611; EC 1.1.1.8, 1.1.1.94; dG'0 5.6 +/- 1.0 kcal/mol (openTECR)
2. NADP + Glycerol-3-phosphate <=> NADPH + H+ + Glycerone-phosphate
  sn-Glycerol-3-phosphate:NADP+ 2-oxidoreductase, rxn00612; EC 1.1.1.94; dG'0 5.5 +/- 1.5 kcal/mol (dGPredictor)
3. Glycerol-3-phosphate + strcoa <=> CoA + 1-octadecanoyl-sn-glycerol 3-phosphate
  acyl-CoA:sn-glycerol-3-phosphate 1-O-acyltransferase, rxn10204; EC 2.3.1.15; dG'0 0.2 +/- 0.6 kcal/mol (eQuilibrator)
4. strcoa + 1-octadecanoyl-sn-glycerol 3-phosphate <=> CoA + distearoyl phosphatidate
  1-acylglycerolphosphate acyltransferase, rxn37219; EC 2.3.1.51; dG'0 -0.3 +/- 0.6 kcal/mol (eQuilibrator)
5. CTP + H+ + distearoyl phosphatidate <=> PPi + CDP-1,2-dioctadecanoylglycerol
  cytidine diphosphoglyceride pyrophosphorylase, rxn36659; EC 2.7.7.41; dG'0 -3.0 +/- 0.5 kcal/mol (eQuilibrator)
6. Glycerol-3-phosphate + NAD-P-OR-NOP <=> H+ + Glycerone-phosphate + NADH-P-OR-NOP
  glycerol phosphate dehydrogenase (nicotinamide adenine dinucleotide (phosphate)), rxn19848; EC 1.1.1.94
7. Glycerol-3-phosphate + Fatty-Acyl-CoA <=> CoA + ACYL-SN-GLYCEROL-3P
  acyl-CoA:sn-glycerol-3-phosphate 1-O-acyltransferase, rxn23669; EC 2.3.1.15
8. ACYL-SN-GLYCEROL-3P + Fatty-Acyl-CoA <=> CoA + L-PHOSPHATIDATE
  1-acylglycerolphosphate acyltransferase, rxn23713; EC 2.3.1.51
9. CTP + H+ + L-PHOSPHATIDATE <=> PPi + CDPDIACYLGLYCEROL
  cytidine diphosphoglyceride pyrophosphorylase, rxn19270; EC 2.7.7.41
10. Glycerol-3-phosphate + Palmitoyl-CoA <=> CoA + 1-Palmitoylglycerol 3-phosphate
  RXNQT-4382.m, rxn28237; EC 2.3.1.15; dG'0 0.8 +/- 0.6 kcal/mol (eQuilibrator)
11. Palmitoyl-CoA + 1-Palmitoylglycerol 3-phosphate <=> CoA + dipalmitoyl phosphatidate
  1-acylglycerolphosphate acyltransferase, rxn37217; EC 2.3.1.51; dG'0 0.4 +/- 0.6 kcal/mol (eQuilibrator)
12. CTP + H+ + dipalmitoyl phosphatidate <=> PPi + CDP-1,2-dipalmitoylglycerol
  cytidine diphosphoglyceride pyrophosphorylase, rxn19272; EC 2.7.7.41; dG'0 -3.0 +/- 0.5 kcal/mol (eQuilibrator)
13. Glycerol-3-phosphate + ACYL-COA <=> CoA
  unnamed reaction, rxn45349
14. ACYL-COA + ACYL-SN-GLYCEROL-3P <=> CoA + L-PHOSPHATIDATE
  unnamed reaction, rxn41772

Classes: CDP-diacylglycerol Biosynthesis; Phosphatidylglycerol Biosynthesis; Phospholipid Biosynthesis; Fatty Acid and Lipid Biosynthesis

Contained in: phosphatidylglycerol biosynthesis II (non-plastidic); superpathway of phospholipid biosynthesis I (bacteria); superpathway of phospholipid biosynthesis II (plants)